Kinetic measurements of one enzymatic reaction
Rattus norvegicus: hydroxyacylglutathione hydrolase (EC 3.1.2.6), Hagh (O35952). Source: Isolation of glyoxalase II from two different compartments of rat liver mitochondria. Kinetic and immunochemical characterization of the enzymes (PMID 2804125).
  forward direction; tissue liver; rate law Michaelis-Menten; pH 7.2, 20 °C; Km(S-Propionylglutathione) 0.000792 ± 0.000333 M, concentration(S-Propionylglutathione) 5e-05 to 0.0004 M, Vmax 0.000865 ± 9e-05 katal g^-1
  forward direction; tissue liver; rate law Michaelis-Menten; pH 7.2, 20 °C; Vmax 0.001172 ± 0.0002333 katal g^-1, concentration(S-Propionylglutathione) 5e-05 to 0.0004 M, Km(S-Propionylglutathione) 0.0012 ± 0.000648 M
Rattus norvegicus: hydroxyacylglutathione hydrolase (EC 3.1.2.6), Hagh (O35952). Source: Demonstration of glyoxalase II in rat liver mitochondria. Partial purification and occurrence in multiple forms (PMID 3382669).
  forward direction; tissue liver; rate law Michaelis-Menten; pH 7.2, 20 °C; Vmax 0.001063 ± 0.000205 mol s^-1 g^-1, Km(S-Propionylglutathione) 0.000378 M, concentration(S-Propionylglutathione) 5e-05 to 0.0004 M
  forward direction; tissue liver; rate law Michaelis-Menten; pH 7.2, 20 °C; Vmax 0.002488 ± 0.0003907 mol s^-1 g^-1, Km(S-Propionylglutathione) 0.000225 M, concentration(S-Propionylglutathione) 5e-05 to 0.0004 M
  forward direction; tissue liver; rate law Michaelis-Menten; pH 7.2, 20 °C; concentration(S-Propionylglutathione) 5e-05 to 0.0004 M, Km(S-Propionylglutathione) 0.000214 M, Vmax 0.001317 ± 0.0003197 mol s^-1 g^-1

Reaction: H2O + S-Propionylglutathione <-> Reduced glutathione + Propanoate (SABIO-RK)
MetaNetX Reaction: MNXR130171